References for The Viral Glycoprotein N (GN; UL49.5) TAP Inhibitor (GN-I) Family (TC 8.B.25)
============================================================

Graul, M., N. Karska, M. Wąchalska, P. Krupa, M.J. Ślusarz, M. Lubocki, K. Bieńkowska-Szewczyk, S. Rodziewicz-Motowidło, A.K. Sieradzan, and A.D. Lipińska. (2023). The N-terminal Proline Hinge Motif Controls the Structure of Bovine Herpesvirus 1-encoded Inhibitor of the Transporter Associated with Antigen Processing Required for its Immunomodulatory Function. J. Mol. Biol. 435: 167964. [Epub: Ahead of Print]
Karska, N., I. Zhukov, A.D. Lipińska, S. Rodziewicz-Motowidło, and P. Krupa. (2023). Why does the herpes simplex 1 virus-encoded UL49.5 protein fail to inhibit the TAP-dependent antigen presentation? Biochim. Biophys. Acta. Biomembr 1865: 184200. [Epub: Ahead of Print]
Karska, N., M. Graul, E. Sikorska, I. Zhukov, M.J. Ślusarz, F. Kasprzykowski, A.D. Lipińska, and S. Rodziewicz-Motowidło. (2019). Structure determination of UL49.5 transmembrane protein from bovine herpesvirus 1 by NMR spectroscopy and molecular dynamics. Biochim. Biophys. Acta. Biomembr 1861: 926-938.
Ślusarz, M.J. and A.D. Lipińska. (2024). An intrinsic network of polar interactions is responsible for binding of UL49.5 C-degron by the CRL2 ubiquitin ligase. Proteins 92: 610-622.
Verweij, M.C., D. Koppers-Lalic, S. Loch, F. Klauschies, H. de la Salle, E. Quinten, P.J. Lehner, A. Mulder, M.R. Knittler, R. Tampé, J. Koch, M.E. Ressing, and E.J. Wiertz. (2008). The varicellovirus UL49.5 protein blocks the transporter associated with antigen processing (TAP) by inhibiting essential conformational transitions in the 6+6 transmembrane TAP core complex. J Immunol 181: 4894-4907.